mmu-miR-762
Mus musculus, miRTarBase

Content: experimentally tested microRNA to target interactions; genes are those of the organism named

Weak evidence from HITS-CLIP, PMID 21258322 (10):
- Gas2l3 (growth arrest-specific 2 like 3)
- Pbxip1 (pre B cell leukemia transcription factor interacting protein 1)
- T2 (brachyury 2)
- Xpo7 (exportin 7)
- Btaf1 (B-TFIID TATA-box binding protein associated factor 1)
- Armc2 (armadillo repeat containing 2)
- Trak1 (trafficking protein, kinesin binding 1)
- D430041D05Rik (RIKEN cDNA D430041D05 gene)
- Efna5 (ephrin A5)
- Matcap1 (microtubule associated tyrosine carboxypeptidase 1)

Weak evidence from HITS-CLIP, PMID 23142080 (2):
Nup133, Rasa2

Weak evidence from HITS-CLIP, PMID 23597149 (1):
- Cep170b (centrosomal protein 170B)
